# JONES-RHOADES_MYB98_DN

Organism: Arabidopsis thaliana
Source: PlantGSEA

Myb98 down-regulated genes (TableS7 PubmedID:17937500)

Genes (77):
AT1G47470, LURE1.2, AT5G34908, PME38, AT1G47450, AT3G11990, LURE1.3, AT2G21727, AT2G04041, EXP26, AT3G57850, AT5G35405, AT5G34885, AT5G45910, AT1G56385, EXPA22, LURE1.1, AT4G20800, AT2G25482, AT5G34905, AT1G57777, AT4G13261, AT5G34887, AT1G17780, DD11,
AT2G24205, AT5G34882, LURE1.4, AT5G60964, AT5G18403, AT5G18407, AT5G34881, RALFL29, AT5G48515, AT2G04031, AT5G25950, AT4G05631, AT3G57840, AT5G22970, AT5G54062, RALFL5, AT1G01305, AT1G45221, DD18, AT2G04037, AT4G32090, AT5G11940, AT5G34883, AT1G57760, AT1G45223,
AT3G17080, AT4G07515, AT5G42957, AT3G44115, AT5G04047, AT4G13263, AT5G42567, AT1G68905, AT3G30247, AT4G08025, AT5G42955, AT5G50423, AT2G27315, LCR38, AT3G29797, AT3G30385, AT1G45215, AT3G30383, AT4G02655, AT1G57775, AT2G36325, AT3G30387, AT5G60000, QRT3, LURE1.5,
AT4G08869, AT1G52415

Collection: Literature
